Ankrah2021 - Genome scale metabolic model of Drosophila gut microbe Acetobacter pomorum (BioModels MODEL2002040003): Purine metabolism (5-Aminoimidazole Ribonucleotide biosynthesis)
Organism: Acetobacter pomorum
6 reactions and 5 genes.

1. Phosphoribosylpyrophosphate synthetase (PRPPS), EC 2.7.6.1
   ATP + alpha-D-Ribose 5-phosphate -> AMP + H+ + 5-Phospho-alpha-D-ribose 1-diphosphate  (cytoplasm)

2. Glutamine phosphoribosyldiphosphate amidotransferase (GLUPRT), EC 2.4.2.14
   L-Glutamine + H2O + 5-Phospho-alpha-D-ribose 1-diphosphate -> L-Glutamate + Diphosphate + 5-Phospho-beta-D-ribosylamine  (cytoplasm)
   Genes: ApDm4_1324

3. PRAGS, EC 6.3.4.13
   ATP + Glycine + 5-Phospho-beta-D-ribosylamine -> ADP + N1-(5-Phospho-D-ribosyl)glycinamide + H+ + Phosphate  (cytoplasm)
   Genes: ApDm4_1868

4. Phosphoribosylglycinamide formyltransferase (GARFT), EC 2.1.2.2
   10-Formyltetrahydrofolate + N1-(5-Phospho-D-ribosyl)glycinamide <-> N2-Formyl-N1-(5-phospho-D-ribosyl)glycinamide + H+ + 5,6,7,8-Tetrahydrofolate  (cytoplasm)

5. Phosphoribosylformylglycinamidine synthase (PRFGS), EC 6.3.5.3
   ATP + N2-Formyl-N1-(5-phospho-D-ribosyl)glycinamide + L-Glutamine + H2O -> ADP + 2-(Formamido)-N1-(5-phospho-D-ribosyl)acetamidine + L-Glutamate + H+ + Phosphate  (cytoplasm)
   Genes: ApDm4_0611 and ApDm4_0613 and ApDm4_0614

6. Phosphoribosylaminoimidazole synthase (PRAIS), EC 6.3.3.1
   ATP + 2-(Formamido)-N1-(5-phospho-D-ribosyl)acetamidine -> ADP + 5-amino-1-(5-phospho-D-ribosyl)imidazole + 2 H+ + Phosphate  (cytoplasm)